L-tryptophan(in) + Na(+)(in) = L-tryptophan(out) + Na(+)(out)
Rhea reaction RHEA:68252

Left side:
- L-tryptophan [L-tryptophan zwitterion] (inside): CHEBI:57912; formula C11H12N2O2, charge 0; SMILES [NH3+][C@@H](Cc1c[nH]c2ccccc12)C(=O)[O-]
- Na(+) [sodium(1+)] (inside): CHEBI:29101; formula Na, charge 1; SMILES [Na+]
Right side:
- L-tryptophan [L-tryptophan zwitterion] (outside): CHEBI:57912; formula C11H12N2O2, charge 0; SMILES [NH3+][C@@H](Cc1c[nH]c2ccccc12)C(=O)[O-]
- Na(+) [sodium(1+)] (outside): CHEBI:29101; formula Na, charge 1; SMILES [Na+]
Reaction SMILES (left to right): [NH3+][C@@H](CC1=CNC2=C1C=CC=C2)C(=O)[O-].[Na+]>>[NH3+][C@@H](CC1=CNC2=C1C=CC=C2)C(=O)[O-].[Na+]
Status: approved, transport across a membrane, chemically balanced.
Cross-references: Reactome R-HSA-375473.3

Enzymes curated in Swiss-Prot (4 proteins, 4 organisms):
- Homo sapiens (Human): SLC6A19, Sodium-dependent neutral amino acid transporter B(0)AT1 (Q695T7; experimental; PMID:15286787)
- Mus musculus (Mouse): Slc6a19, Sodium-dependent neutral amino acid transporter B(0)AT1 (Q9D687; by similarity)
- Pongo abelii (Sumatran orangutan) (Pongo pygmaeus abelii): SLC6A19, Sodium-dependent neutral amino acid transporter B(0)AT1 (Q5R6J1; by similarity)
- Rattus norvegicus (Rat): Slc6a19, Sodium-dependent neutral amino acid transporter B(0)AT1 (Q2A865; by similarity)

Literature: PMID:15286787
